bothropasin
EC 3.4.24.49
Class: Hydrolases > Acting on peptide bonds (peptidases) > Metalloendopeptidases
Also called: Bothrops jararaca venom metalloproteinase

Reaction:
* Cleavage of His5!Leu, His10!Leu, Ala14!Leu, Tyr16!Leu and Phe24!Phe in insulin B chain

Comment:
* Caseinolytic endopeptidase of jararaca snake (Bothrops jararaca) venom; 48 kDa. In peptidase family M12

Orthologs:
* bothropasin (K20745)

History:
* EC 3.4.24.49 created 1992

References:
* Mandelbaum FR et al. Isolation and characterization of a proteolytic enzyme from the venom of the snake Bothrops jararaca (Jararaca). Toxicon 20:955-72 (1982) PMID:6819660
